A compound

## Properties
- Formula: (C5H8O2)n

The compound described above: Polymethyl methacrylate
KEGG compound C19504

## Comment
- polymer of Methyl methacrylate

## Cross-references
- CAS: 9011-14-7
- PubChem: 124490176
- ChEBI: 53205
